SEED subsystem: Photorespiration (oxidative C2 cycle)

Functional roles, each with the reactions it catalyses.

Catalase (EC 1.11.1.6)
  2 H2O2 => 2 H2O + O2 (rxn00006)
Ribulose bisphosphate carboxylase (EC 4.1.1.39)
  H2O + CO2 + D-Ribulose 1,5-bisphosphate <=> 2 H+ + 2 3-Phosphoglycerate (rxn00018)
Ribulose bisphosphate carboxylase large chain (EC 4.1.1.39)
  H2O + CO2 + D-Ribulose 1,5-bisphosphate <=> 2 H+ + 2 3-Phosphoglycerate (rxn00018)
Ribulose bisphosphate carboxylase small chain (EC 4.1.1.39)
  H2O + CO2 + D-Ribulose 1,5-bisphosphate <=> 2 H+ + 2 3-Phosphoglycerate (rxn00018)
Glycerate kinase (EC 2.7.1.31)
  ATP + Glycerate <=> ADP + H+ + 3-Phosphoglycerate (rxn01102)
Glutamine synthetase type I (EC 6.3.1.2)
  ATP + NH3 + L-Glutamate <=> ADP + Phosphate + L-Glutamine + H+ (rxn00187)
  ATP + NH3 + Undecaprenyl-diphospho-N-acetylmuramoyl-(N-acetylglucosamine)-L-alanyl-D-glutamyl-L-lysyl-D-alanyl-D-alanine <=> ADP + Phosphate + H+ + Undecaprenyl-diphospho-N-acetylmuramoyl-(N-acetylglucosamine)-L-alanyl-D-glutaminyl-L-lysyl-D-alanyl-D-alanine (rxn03406)
  ATP + NH3 + Undecaprenyl-diphospho-N-acetylmuramoyl-(N-acetylglucosamine)-L-alanyl-gamma-D-glutamyl-L-lysyl-D-alanyl-D-alanine <=> ADP + Phosphate + H+ + Undecaprenyl-diphospho-N-acetylmuramoyl-(N-acetylglucosamine)-L-alanyl-D-isoglutaminyl-L-lysyl-D-alanyl-D-alanine (rxn03407)
  ATP + NH3 + Undecaprenyl-diphospho-N-acetylmuramoyl--N-acetylglucosamine-L-ala-D-glu-meso-2-6-diaminopimeloyl-D-ala-D-ala <=> ADP + Phosphate + H+ + Undecaprenyl-diphospho-N-acetylmuramoyl-(N-acetylglucosamine)-L-alanyl-D-glutaminyl-meso-2,6-diaminopimeloyl-D-alanyl-D-alanine (rxn03409)
Malyl-CoA lyase (EC 4.1.3.24)
  Malyl-CoA <=> Acetyl-CoA + Glyoxalate (rxn00331)
Glyoxylate carboligase (EC 4.1.1.47)
  2 Glyoxalate + H+ <=> CO2 + Tartronate semialdehyde (rxn00010)
2-hydroxy-3-oxopropionate reductase (EC 1.1.1.60)
  NAD + Glycerate <=> NADH + H+ + Tartronate semialdehyde (rxn01280)
  NADP + Glycerate <=> NADPH + H+ + Tartronate semialdehyde (rxn01281)
Phosphoglycolate phosphatase (EC 3.1.3.18)
  H2O + 2-Phosphoglycolate => Phosphate + Glycolate (rxn00980)
Glycolate dehydrogenase (EC 1.1.99.14), subunit GlcD
  O2 + Glycolate => H2O2 + Glyoxalate (rxn00333)
  Glycolate + Ubiquinone-8 => Glyoxalate + Ubiquinol-8 (rxn08655)
  Glyoxalate + Menaquinol 8 => Glycolate + Menaquinone 8 (rxn08656)
  Glycolate + 2-Demethylmenaquinone 8 <=> Glyoxalate + 2-Demethylmenaquinol 8 (rxn08657)
Glycolate oxidase (EC 1.1.3.15)
  O2 + Glycolate => H2O2 + Glyoxalate (rxn00333)
L-alanine:glyoxylate aminotransferase (EC 2.6.1.44)
  L-Alanine + Glyoxalate <=> Pyruvate + Glycine (rxn00272)
  Pyruvate + L-Serine <=> L-Alanine + Hydroxypyruvate (rxn00422)
Hydroxypyruvate reductase (EC 1.1.1.81)
  NADPH + Glyoxalate + H+ => NADP + Glycolate (rxn00324)
  NADH + Glyoxalate + H+ => NAD + Glycolate (rxn00512)
  NAD + Glycerate <=> NADH + H+ + Hydroxypyruvate (rxn01011)
  NADP + Glycerate <=> NADPH + H+ + Hydroxypyruvate (rxn01013)
Dihydrolipoamide dehydrogenase (EC 1.8.1.4)
  NAD + Dihydrolipoamide <=> NADH + H+ + Lipoamide (rxn01241)
  NAD + Dihydrolipolprotein <=> NADH + H+ + Lipoylprotein (rxn06493)
Ferredoxin-dependent glutamate synthase (EC 1.4.7.1)
  2 L-Glutamate + 2 Oxidizedferredoxin <=> 2-Oxoglutarate + L-Glutamine + 2 H+ + 2 Reducedferredoxin (rxn12822)
2-oxoglutarate/malate translocator
  L-Malate [outside] + Na+ [outside] <=> L-Malate [inside] + Na+ [inside] (rxn05207)
  2-Oxoglutarate [outside] + H+ [outside] <=> 2-Oxoglutarate [inside] + H+ [inside] (rxn05493)
  H+ [outside] + L-Malate [outside] <=> H+ [inside] + L-Malate [inside] (rxn05605)
Glycolate permease
  H+ [outside] + Glycolate [outside] <=> H+ [inside] + Glycolate [inside] (rxn05470)
Glycolate dehydrogenase (EC 1.1.99.14), FAD-binding subunit GlcE
  Glycolate + Ubiquinone-8 => Glyoxalate + Ubiquinol-8 (rxn08655)
  Glyoxalate + Menaquinol 8 => Glycolate + Menaquinone 8 (rxn08656)
  Glycolate + 2-Demethylmenaquinone 8 <=> Glyoxalate + 2-Demethylmenaquinol 8 (rxn08657)
Glycolate dehydrogenase (EC 1.1.99.14), iron-sulfur subunit GlcF
  Glycolate + Ubiquinone-8 => Glyoxalate + Ubiquinol-8 (rxn08655)
  Glyoxalate + Menaquinol 8 => Glycolate + Menaquinone 8 (rxn08656)
  Glycolate + 2-Demethylmenaquinone 8 <=> Glyoxalate + 2-Demethylmenaquinol 8 (rxn08657)
Malate synthase (EC 2.3.3.9)
  CoA + H+ + L-Malate <=> H2O + Acetyl-CoA + Glyoxalate (rxn00330)
Malate synthase G (EC 2.3.3.9)
  CoA + H+ + L-Malate <=> H2O + Acetyl-CoA + Glyoxalate (rxn00330)
Serine hydroxymethyltransferase (EC 2.1.2.1)
  H2O + Glycine + 5-10-Methylenetetrahydrofolate <=> L-Serine + Tetrahydrofolate (rxn00692)
Aminomethyltransferase (glycine cleavage system T protein) (EC 2.1.2.10)
  Tetrahydrofolate + S-Aminomethyldihydrolipoylprotein <=> NH3 + 5-10-Methylenetetrahydrofolate + Dihydrolipolprotein (rxn06600)
Glycine cleavage system H protein
  NAD + Dihydrolipolprotein <=> NADH + H+ + Lipoylprotein (rxn06493)
  Tetrahydrofolate + S-Aminomethyldihydrolipoylprotein <=> NH3 + 5-10-Methylenetetrahydrofolate + Dihydrolipolprotein (rxn06600)
Glycine dehydrogenase [decarboxylating] (glycine cleavage system P protein) (EC 1.4.4.2)
  Glycine + H+ + Lipoylprotein <=> CO2 + S-Aminomethyldihydrolipoylprotein (rxn06377)
  NAD + Dihydrolipolprotein <=> NADH + H+ + Lipoylprotein (rxn06493)
Glycine dehydrogenase [decarboxylating] (glycine cleavage system P1 protein) (EC 1.4.4.2)
  Glycine + H+ + Lipoylprotein <=> CO2 + S-Aminomethyldihydrolipoylprotein (rxn06377)
  NAD + Dihydrolipolprotein <=> NADH + H+ + Lipoylprotein (rxn06493)
Glycine dehydrogenase [decarboxylating] (glycine cleavage system P2 protein) (EC 1.4.4.2)
  Glycine + H+ + Lipoylprotein <=> CO2 + S-Aminomethyldihydrolipoylprotein (rxn06377)
  NAD + Dihydrolipolprotein <=> NADH + H+ + Lipoylprotein (rxn06493)

Class: Carbohydrates > CO2 fixation